Transcription factor: YY1 (YY1 transcription factor)
Organism: Homo sapiens
Source: CollecTRI
Content: signed transcription factor to target gene interactions collected from curated and text-mined resources

Activated targets (100):
- SPTA1 (spectrin alpha, erythrocytic 1): ExTRI, NTNU curated; PMID 12759432, 17287852
- CPSF2 (cleavage and polyadenylation specific factor 2): DoRothEA-A; PMID 22951020
- CALR (calreticulin): TFactS; PMID 19659458
- WDR82 (WD repeat domain 82): DoRothEA-A; PMID 22951020
- PAK4 (p21 (RAC1) activated kinase 4): DoRothEA-A; PMID 22951020
- RNF40 (ring finger protein 40): DoRothEA-A; PMID 22951020
- SLC23A2 (solute carrier family 23 member 2): Pavlidis2021; PMID 21335086
- BACE1 (beta-secretase 1): ExTRI, NTNU curated; PMID 16539685
- PCNA (proliferating cell nuclear antigen): ExTRI, NTNU curated, TRRUST; PMID 16099430, 7479004
- MRPS24 (mitochondrial ribosomal protein S24): DoRothEA-A; PMID 22951020
- DLG1 (discs large MAGUK scaffold protein 1): DoRothEA-A; PMID 22951020
- RNF26 (ring finger protein 26): DoRothEA-A; PMID 22951020
- COQ9 (coenzyme Q9): DoRothEA-A; PMID 22951020
- CXCL8 (C-X-C motif chemokine ligand 8): CytReg; PMID 26618242
- REST (RE1 silencing transcription factor): ExTRI, NTNU curated, Pavlidis2021; PMID 18092359
- FCER1A (Fc epsilon receptor Ia): SIGNOR, TRRUST; PMID 11971001
- NF1 (neurofibromin 1): TRRUST; PMID 15763658
- PTGS2 (prostaglandin-endoperoxide synthase 2): ExTRI, NTNU curated, Pavlidis2021; PMID 17220375
- SLC26A3 (solute carrier family 26 member 3): ExTRI, NTNU curated, TRRUST; PMID 17761837
- CACNA1C (calcium voltage-gated channel subunit alpha1 C): GOA; PMID 30241939
- HACD2 (3-hydroxyacyl-CoA dehydratase 2): DoRothEA-A; PMID 22951020
- GJB1 (gap junction protein beta 1): TFactS; PMID 12850269
- NARS1 (asparaginyl-tRNA synthetase 1): DoRothEA-A; PMID 22951020
- ZFP42 (ZFP42 zinc finger protein): ExTRI, GEREDB, NTNU curated, TFactS; PMID 20232320
- EGFR (epidermal growth factor receptor): ExTRI, GEREDB, NTNU curated, TRRUST; PMID 18391986, 22580610
- HDAC2 (histone deacetylase 2): GEREDB, TRRUST; PMID 11532945, 19139378
- SCGB1A1 (secretoglobin family 1A member 1): ExTRI, NTNU curated; PMID 8887668
- CETP (cholesteryl ester transfer protein): DoRothEA-A, ExTRI, HTRI, NTNU curated, TFactS, TRRUST; PMID 10393213
- OTX2 (orthodenticle homeobox 2): TFactS; PMID 17332747
- ADA (adenosine deaminase): DoRothEA-A; PMID 15677472
- CXCL12 (C-X-C motif chemokine ligand 12): CytReg, ExTRI, NTNU curated; PMID 23555743
- HSD3B2 (hydroxy-delta-5-steroid dehydrogenase, 3 beta- and steroid delta-isomerase 2): DoRothEA-A, ExTRI, HTRI, NTNU curated, SIGNOR, TRRUST; PMID 15291746
- SURF1 (SURF1 cytochrome c oxidase assembly factor): ExTRI, GEREDB, NTNU curated, SIGNOR, TRRUST; PMID 10858544, 7607503, 8034020, 9278494
- GDF5 (growth differentiation factor 5): ExTRI, NTNU curated; PMID 22929025
- CDKN2C (cyclin dependent kinase inhibitor 2C): NTNU curated; PMID 22504641
- ATXN10 (ataxin 10): DoRothEA-A; PMID 22951020
- ALG12 (ALG12 alpha-1,6-mannosyltransferase): ExTRI, NTNU curated; PMID 23818223
- SNAI1 (snail family transcriptional repressor 1): Pavlidis2021; PMID 19208738
- TOP3A (DNA topoisomerase III alpha): DoRothEA-A, ExTRI, NTNU curated, TFactS, TRRUST; PMID 11327713, 9748294
- NR3C1 (nuclear receptor subfamily 3 group C member 1): ExTRI, NTNU curated, Pavlidis2021, TFactS, TRRUST; PMID 10030686, 12039077
- CCL13 (C-C motif chemokine ligand 13): CytReg, ExTRI, NTNU curated, TRRUST; PMID 12805085
- UBIAD1 (UbiA prenyltransferase domain containing 1): Pavlidis2021; PMID 25772619
- SOD1 (superoxide dismutase 1): ExTRI, NTNU curated; PMID 10191264
- ACTR5 (actin related protein 5): DoRothEA-A; PMID 22951020
- CDK5RAP2 (CDK5 regulatory subunit associated protein 2): DoRothEA-A; PMID 22951020
- DNAJB4 (DnaJ heat shock protein family (Hsp40) member B4): ExTRI, NTNU curated, TFactS, TRRUST; PMID 15782117, 17510411, 21345358
- TP53 (tumor protein p53): ExTRI, NTNU curated, Pavlidis2021, TRRUST; PMID 10505791, 10634504, 10787423, 18391986, 8816507
- APH1A (aph-1A gamma-secretase subunit): ExTRI, NTNU curated, TFactS, TRRUST; PMID 21443683
- NKX2-5 (NK2 homeobox 5): Pavlidis2021; PMID 23307821
- CDC6 (cell division cycle 6): ExTRI, NTNU curated, TFactS; PMID 12411495
- OPRM1 (opioid receptor mu 1): DoRothEA-A, ExTRI, HTRI, NTNU curated, TFactS, TRRUST; PMID 17990281, 19164126, 19765550
- NDUFS8 (NADH:ubiquinone oxidoreductase core subunit S8): ExTRI, HTRI, NTNU curated; PMID 11955626
- MRPL46 (mitochondrial ribosomal protein L46): DoRothEA-A; PMID 22951020
- OCLN (occludin): ExTRI, NTNU curated; PMID 19437620
- HSF1 (heat shock transcription factor 1): DoRothEA-A; PMID 22951020
- CTCF (CCCTC-binding factor): ExTRI, GEREDB, NTNU curated, TRRUST; PMID 9756895
- VEGFA (vascular endothelial growth factor A): ExTRI, GEREDB, NTNU curated; PMID 20660740
- SLC46A1 (solute carrier family 46 member 1): TFactS; PMID 19643086
- COX7C (cytochrome c oxidase subunit 7C): ExTRI, NTNU curated, SIGNOR, TRRUST; PMID 20805357, 9092564
- VIM (vimentin): ExTRI, NTNU curated; PMID 22005459
- ZNF615 (zinc finger protein 615): DoRothEA-A; PMID 22951020
- ERCC5 (ERCC excision repair 5, endonuclease): ExTRI, NTNU curated, TRRUST; PMID 17893230
- COL1A1 (collagen type I alpha 1 chain): ExTRI, NTNU curated, Pavlidis2021, TFactS; PMID 11514536
- NPPB (natriuretic peptide B): ExTRI, GEREDB, NTNU curated; PMID 11279028, 19139378
- BRCA1 (BRCA1 DNA repair associated): ExTRI, NTNU curated, TRRUST; PMID 21666725
- ERBB2 (erb-b2 receptor tyrosine kinase 2): ExTRI, GEREDB, NTNU curated, TFactS, TRRUST; PMID 15870067, 18218085, 19435870
- KLK3 (kallikrein related peptidase 3): ExTRI, NTNU curated; PMID 19668226
- HSPA5 (heat shock protein family A (Hsp70) member 5): DoRothEA-A, ExTRI, HTRI, NTNU curated, SIGNOR, TFactS, TRRUST; PMID 15760841, 15899857, 16452489, 8972185
- ZHX1 (zinc fingers and homeoboxes 1): ExTRI, GEREDB, NTNU curated, TFactS; PMID 12527199
- UBC (ubiquitin C): ExTRI, NTNU curated, Pavlidis2021; PMID 23776572
- DBH (dopamine beta-hydroxylase): GEREDB, TRRUST; PMID 8753872, 9705334
- IL1B (interleukin 1 beta): CytReg, ExTRI, NTNU curated, TRRUST; PMID 22467534
- HSPA4 (heat shock protein family A (Hsp70) member 4): ExTRI, NTNU curated; PMID 8972185
- LAMA1 (laminin subunit alpha 1): TFactS; PMID 12519763
- HMOX1 (heme oxygenase 1): ExTRI, NTNU curated; PMID 23919806
- PEG3 (paternally expressed 3): ExTRI, GEREDB, NTNU curated, TRRUST; PMID 18068135, 18458536, 19068137
- MANF (mesencephalic astrocyte derived neurotrophic factor): DoRothEA-A; PMID 22951020
- APBB1 (amyloid beta precursor protein binding family B member 1): ExTRI, NTNU curated; PMID 9359867
- COQ5 (coenzyme Q5, methyltransferase): DoRothEA-A; PMID 22951020
- SURF2 (surfeit 2): ExTRI, GEREDB, NTNU curated, TRRUST; PMID 10858544, 7607503, 8034020
- TFAP2A (transcription factor AP-2 alpha): TRRUST; PMID 18218085
- RAB3GAP1 (RAB3 GTPase activating protein catalytic subunit 1): DoRothEA-A; PMID 22951020
- PEMT (phosphatidylethanolamine N-methyltransferase): TFactS; PMID 20150657
- CCDC43 (coiled-coil domain containing 43): DoRothEA-A; PMID 22951020
- IL4 (interleukin 4): CytReg, ExTRI, NTNU curated, TRRUST; PMID 11687571, 21989417
- VEGFB (vascular endothelial growth factor B): TRRUST; PMID 20660740
- HOXB4 (homeobox B4): ExTRI, NTNU curated; PMID 12135926
- PSCA (prostate stem cell antigen): ExTRI, NTNU curated; PMID 22536409
- ACP5 (acid phosphatase 5, tartrate resistant): ExTRI, NTNU curated; PMID 15563837
- PTPA (protein phosphatase 2 phosphatase activator): GEREDB, TFactS; PMID 10585862, 1078742
- TP73 (tumor protein p73): ExTRI, NTNU curated, TFactS, TRRUST; PMID 17980704, 18029729
- ATP6V1A (ATPase H+ transporting V1 subunit A): SIGNOR; PMID 28592880
- GDAP1 (ganglioside induced differentiation associated protein 1): ExTRI, NTNU curated, SIGNOR, TRRUST; PMID 19720140
- ACTA2 (actin alpha 2, smooth muscle): ExTRI, NTNU curated; PMID 21169469, 23705901
- MSX2 (msh homeobox 2): ExTRI, NTNU curated, Pavlidis2021, TFactS; PMID 11861914
- EP300 (EP300 lysine acetyltransferase): DoRothEA-A; PMID 22951020
- ATP2C1 (ATPase secretory pathway Ca2+ transporting 1): ExTRI, NTNU curated, SIGNOR, TRRUST; PMID 15955096
- KIF14 (kinesin family member 14): Pavlidis2021; PMID 24626475
- TFRC (transferrin receptor): ExTRI, GEREDB, NTNU curated, TRRUST; PMID 17125792, 19437620
- PAX2 (paired box 2): ExTRI, GEREDB, NTNU curated, Pavlidis2021; PMID 15013809

Repressed targets (84):
- ACTC1 (actin alpha cardiac muscle 1): SIGNOR, TRRUST; PMID 9171244
- AMELX (amelogenin X-linked): ExTRI, NTNU curated, TFactS; PMID 16674681
- AMELY (amelogenin Y-linked): Pavlidis2021; PMID 16674681
- APC (APC regulator of Wnt signaling pathway): TRRUST; PMID 22907428
- BCL2L11 (BCL2 like 11): ExTRI, NTNU curated; PMID 23874387
- BGLAP (bone gamma-carboxyglutamate protein): ExTRI, GEREDB, NTNU curated; PMID 10804019, 8990171
- BIRC5 (baculoviral IAP repeat containing 5): ExTRI, NTNU curated; PMID 24508259
- CCL8 (C-C motif chemokine ligand 8): CytReg; PMID 19801677
- CCR5 (C-C motif chemokine receptor 5): ExTRI, GEREDB, NTNU curated, TRRUST; PMID 12571248, 15737629
- CD3D (CD3 delta subunit of T-cell receptor complex): TFactS; PMID 12324448
- CD4 (CD4 molecule): GEREDB; PMID 18054450
- CDKN1A (cyclin dependent kinase inhibitor 1A): ExTRI, GEREDB, NTNU curated; PMID 17556661
- CDKN2A (cyclin dependent kinase inhibitor 2A): ExTRI, GEREDB, NTNU curated; PMID 18558095, 22025288
- CLC (Charcot-Leyden crystal galectin): ExTRI, NTNU curated; PMID 11441910
- CNMD (chondromodulin): ExTRI, NTNU curated; PMID 20663886
- CPOX (coproporphyrinogen oxidase): Pavlidis2021; PMID 9038208
- CREB1 (cAMP responsive element binding protein 1): GEREDB; PMID 12296377, 7494244, 9199306
- CREBBP (CREB binding lysine acetyltransferase): TRRUST; PMID 21852380, 9238849
- CSN2 (casein beta): ExTRI, NTNU curated; PMID 8114709, 8264581
- CTSE (cathepsin E): TFactS; PMID 11322887
- CXCR4 (C-X-C motif chemokine receptor 4): ExTRI, NTNU curated, TFactS, TRRUST; PMID 10229837, 11145693, 12571248, 14563373, 15737629, 15805285, 20068066
- DDIT3 (DNA damage inducible transcript 3): ExTRI, NTNU curated; PMID 18694725
- DMD (dystrophin): ExTRI, NTNU curated, Pavlidis2021; PMID 27143785, 9837957
- EPAS1 (endothelial PAS domain protein 1): TRRUST; PMID 19483472
- FAS (Fas cell surface death receptor): ExTRI, NTNU curated, TFactS, TRRUST; PMID 11418634, 16143308, 16784892, 17530016
- FASLG (Fas ligand): ExTRI, NTNU curated; PMID 16784892
- FDPS (farnesyl diphosphate synthase): DoRothEA-A, HTRI, TFactS, TRRUST; PMID 10318878
- FOS (Fos proto-oncogene, AP-1 transcription factor subunit): ExTRI, GEREDB, NTNU curated, Pavlidis2021; PMID 10082538, 1508214, 7494244, 7565750, 7769693, 8276234, 8423791
- GAA (alpha glucosidase): ExTRI, NTNU curated; PMID 11038350
- GH1 (growth hormone 1): ExTRI, GEREDB, NTNU curated; PMID 8941348
- HAS2 (hyaluronan synthase 2): ExTRI, NTNU curated, TRRUST; PMID 21795679
- HBE1 (hemoglobin subunit epsilon 1): ExTRI, NTNU curated, TRRUST; PMID 7882983, 9662337
- HDC (histidine decarboxylase): ExTRI, NTNU curated; PMID 16357063
- HDLBP (high density lipoprotein binding protein): TFactS; PMID 11145566
- HGS (hepatocyte growth factor-regulated tyrosine kinase substrate): ExTRI, NTNU curated; PMID 9857059
- HLA-DRA (major histocompatibility complex, class II, DR alpha): ExTRI, GEREDB, NTNU curated, TRRUST; PMID 11533238, 19252299, 23041127
- HMGCS1 (3-hydroxy-3-methylglutaryl-CoA synthase 1): TFactS; PMID 10318878
- HMGCS2 (3-hydroxy-3-methylglutaryl-CoA synthase 2): ExTRI, NTNU curated; PMID 10318878
- HOXB13 (homeobox B13): ExTRI, NTNU curated, SIGNOR, TRRUST; PMID 19013255
- HOXD4 (homeobox D4): GEREDB; PMID 16757478
- IFNB1 (interferon beta 1): CytReg, ExTRI, NTNU curated, TFactS, TRRUST; PMID 12584314, 16260628, 16954376, 18225953, 22065573, 22287632
- IRF2BPL (interferon regulatory factor 2 binding protein like): NTNU curated; PMID 22209758
- IVL (involucrin): ExTRI, GEREDB, NTNU curated, TRRUST; PMID 15586248, 8550612
- JAK2 (Janus kinase 2): ExTRI, NTNU curated; PMID 22801367
- KISS1 (KiSS-1 metastasis suppressor): ExTRI, NTNU curated, Pavlidis2021; PMID 21672609
- LDLR (low density lipoprotein receptor): DoRothEA-A, ExTRI, HTRI, NTNU curated, TFactS, TRRUST; PMID 10224053, 10318878
- LEF1 (lymphoid enhancer binding factor 1): ExTRI, NTNU curated; PMID 20525792
- LORICRIN (loricrin cornified envelope precursor protein): ExTRI, GEREDB, NTNU curated; PMID 15610523
- MAT2A (methionine adenosyltransferase 2A): ExTRI, NTNU curated; PMID 21406062
- MMP9 (matrix metallopeptidase 9): ExTRI, NTNU curated; PMID 18940814
- MUC4 (mucin 4, cell surface associated): ExTRI, NTNU curated, Pavlidis2021, TRRUST; PMID 23813057
- MYC (MYC proto-oncogene, bHLH transcription factor): ExTRI, NTNU curated, SIGNOR, TFactS, TRRUST; PMID 10528225, 10713181, 16314465, 16878156, 17287852, 17434929, 18490439, 18542060, 19279113, 8266081, 9797456
- MYH13 (myosin heavy chain 13): ExTRI, NTNU curated; PMID 12754214, 15367688, 15567155
- MYH4 (myosin heavy chain 4): TFactS; PMID 17438126
- MYH6 (myosin heavy chain 6): ExTRI, NTNU curated; PMID 12754214, 15367688, 15567155
- NOS2 (nitric oxide synthase 2): DoRothEA-A, ExTRI, HTRI, NTNU curated, TRRUST; PMID 19402223, 20430007
- NPM1 (nucleophosmin 1): ExTRI, NTNU curated; PMID 16170350, 9092633
- NR1H4 (nuclear receptor subfamily 1 group H member 4): Pavlidis2021; PMID 23348961
- PARP1 (poly(ADP-ribose) polymerase 1): ExTRI, NTNU curated, TRRUST; PMID 22937159, 9367892
- PDGFRA (platelet derived growth factor receptor alpha): ExTRI, NTNU curated; PMID 22322974
- PDIA6 (protein disulfide isomerase family A member 6): TRRUST; PMID 1330541
- POSTN (periostin): ExTRI, NTNU curated, SIGNOR, TRRUST; PMID 21839814
- PPARD (peroxisome proliferator activated receptor delta): ExTRI, NTNU curated; PMID 17973082
- PTEN (phosphatase and tensin homolog): ExTRI, NTNU curated; PMID 22700976
- PTTG1 (PTTG1 regulator of sister chromatid separation, securin): Pavlidis2021; PMID 22209758
- RGS16 (regulator of G protein signaling 16): TFactS; PMID 18046543
- SAA1 (serum amyloid A1): ExTRI, NTNU curated; PMID 8065357
- SERPINB5 (serpin family B member 5): NTNU curated; PMID 19002874
- SERPINE1 (serpin family E member 1): ExTRI, NTNU curated; PMID 12808092
- SLC1A2 (solute carrier family 1 member 2): ExTRI, NTNU curated; PMID 21852380, 24469401
- SLC1A3 (solute carrier family 1 member 3): ExTRI, NTNU curated; PMID 24469401
- SLC25A4 (solute carrier family 25 member 4): ExTRI, NTNU curated, Pavlidis2021; PMID 20504995
- STAR (steroidogenic acute regulatory protein): ExTRI, NTNU curated, TFactS, TRRUST; PMID 11861536, 17702849, 22253417
- TAGLN (transgelin): ExTRI, NTNU curated; PMID 12023898, 16314465
- TBX21 (T-box transcription factor 21): ExTRI, NTNU curated, TFactS; PMID 21272048
- THBS1 (thrombospondin 1): ExTRI, NTNU curated, TFactS; PMID 15365249
- TK1 (thymidine kinase 1): ExTRI, NTNU curated; PMID 17556661
- TLN2 (talin 2): GEREDB; PMID 20457614
- TNF (tumor necrosis factor): CytReg; PMID 18328809
- TNFRSF10B (TNF receptor superfamily member 10b): SIGNOR, TFactS, TRRUST; PMID 17431117, 17530016, 18778787, 34589486
- TNNI2 (troponin I2, fast skeletal type): TFactS; PMID 17438126
- TNNI3 (troponin I3, cardiac type): ExTRI, GEREDB, NTNU curated; PMID 19013134
- WNT1 (Wnt family member 1): ExTRI, NTNU curated; PMID 22046489
- YY1 (YY1 transcription factor): ExTRI, NTNU curated; PMID 19712462

Targets with no sign in the literature, counted as activated by default (82):
- ACR (acrosin): ExTRI, NTNU curated; PMID 10208876, 11500964
- ACTA1 (actin alpha 1, skeletal muscle): NTNU curated; PMID 8423791
- ADORA2A (adenosine A2a receptor): ExTRI, NTNU curated, TRRUST; PMID 20666933
- AR (androgen receptor): GEREDB; PMID 19668226
- ASNS (asparagine synthetase (glutamine-hydrolyzing)): ExTRI, NTNU curated; PMID 23382816
- ATP5F1A (ATP synthase F1 subunit alpha): GEREDB; PMID 8882641
- BDKRB1 (bradykinin receptor B1): ExTRI, NTNU curated, TRRUST; PMID 15705059
- CBX5 (chromobox 5): ExTRI, GEREDB, NTNU curated, TRRUST; PMID 19566924
- CCL4 (C-C motif chemokine ligand 4): CytReg, Pavlidis2021; PMID 26786659
- CDH1 (cadherin 1): Pavlidis2021; PMID 21685935
- CEBPD (CCAAT enhancer binding protein delta): GEREDB; PMID 18753137
- CFTR (CF transmembrane conductance regulator): ExTRI, NTNU curated, Pavlidis2021, TRRUST; PMID 10652351, 16170155, 20309604, 23560079
- CKM (creatine kinase, M-type): ExTRI, NTNU curated; PMID 8423791
- COL1A2 (collagen type I alpha 2 chain): TRRUST; PMID 8910550
- COX5B (cytochrome c oxidase subunit 5B): NTNU curated; PMID 8382696
- COX6A1 (cytochrome c oxidase subunit 6A1): TRRUST; PMID 10773445
- CR2 (complement C3d receptor 2): Pavlidis2021; PMID 17513763
- CSF2 (colony stimulating factor 2): CytReg, ExTRI, NTNU curated; PMID 7838721, 8524292
- CYP3A5 (cytochrome P450 family 3 subfamily A member 5): TRRUST; PMID 22292071
- DEK (DEK proto-oncogene): ExTRI, NTNU curated, TRRUST; PMID 12483538
- DENND2B (DENN domain containing 2B): ExTRI, NTNU curated; PMID 8972856
- DNM1 (dynamin 1): GEREDB; PMID 11327704
- DONSON (DNA replication fork stabilization factor DONSON): ExTRI, NTNU curated; PMID 19969319
- EGF (epidermal growth factor): GEREDB, Pavlidis2021, TFactS; PMID 9687156
- EGR1 (early growth response 1): ExTRI, NTNU curated; PMID 18446785
- FCGR2B (Fc gamma receptor IIb): ExTRI, NTNU curated, TRRUST; PMID 15153544, 17130130
- FCGR3B (Fc gamma receptor IIIb): TRRUST; PMID 15153544
- FMO3 (flavin containing dimethylaniline monoxygenase 3): TRRUST; PMID 17786630
- GBP1 (guanylate binding protein 1): ExTRI, NTNU curated, TRRUST; PMID 22162832
- GNAS (GNAS complex locus): TRRUST; PMID 18458536
- GYPA (glycophorin A (MNS blood group)): NTNU curated; PMID 9747880
- H3C13 (H3 clustered histone 13): ExTRI; PMID 11018030
- HBG1 (hemoglobin subunit gamma 1): GEREDB; PMID 2734104
- HCFC1 (host cell factor C1): DoRothEA-A, ExTRI, HTRI, NTNU curated, TRRUST; PMID 23000143, 8661027
- HDAC1 (histone deacetylase 1): TRRUST; PMID 11532945
- HDAC3 (histone deacetylase 3): TRRUST; PMID 19279113
- HIF1A (hypoxia inducible factor 1 subunit alpha): TRRUST; PMID 20660740
- HLA-A (major histocompatibility complex, class I, A): ExTRI, GEREDB, NTNU curated; PMID 11132148
- HOXB7 (homeobox B7): TRRUST; PMID 12697323
- HSD3B1 (hydroxy-delta-5-steroid dehydrogenase, 3 beta- and steroid delta-isomerase 1): HTRI; PMID 15291746
- HTT (huntingtin): ExTRI, NTNU curated; PMID 22399227
- IFNG (interferon gamma): CytReg, ExTRI, NTNU curated, TRRUST; PMID 12836278, 8756632
- IL3 (interleukin 3): ExTRI, NTNU curated; PMID 10480868
- IL5 (interleukin 5): CytReg, ExTRI, NTNU curated, TFactS, TRRUST; PMID 10359895, 10518827, 16922677, 17270283
- IL6 (interleukin 6): CytReg; PMID 26618242
- INO80 (INO80 complex ATPase subunit): TRRUST; PMID 17721549
- IRF7 (interferon regulatory factor 7): TRRUST; PMID 22065573
- ITGA3 (integrin subunit alpha 3): NTNU curated; PMID 16878156
- ITGB1 (integrin subunit beta 1): NTNU curated; PMID 16878156
- KIR3DL1 (killer cell immunoglobulin like receptor, three Ig domains and long cytoplasmic tail 1): TRRUST; PMID 23328843
- LRIG2 (leucine rich repeats and immunoglobulin like domains 2): TRRUST; PMID 22721266
- LSS (lanosterol synthase): DoRothEA-A, ExTRI, HTRI, NTNU curated, TRRUST; PMID 17925399
- LTB (lymphotoxin beta): ExTRI, NTNU curated; PMID 21248773
- LYZ (lysozyme): ExTRI, NTNU curated; PMID 19002874
- MIR206 (microRNA 206): ExTRI, GEREDB, NTNU curated; PMID 19721712
- MT-ATP6 (mitochondrially encoded ATP synthase 6): NTNU curated; PMID 9840809
- MUC1 (mucin 1, cell surface associated): ExTRI, GEREDB, NTNU curated; PMID 12388348, 15015602
- NAT1 (N-acetyltransferase 1): HTRI; PMID 12946272
- PECAM1 (platelet and endothelial cell adhesion molecule 1): ExTRI, NTNU curated; PMID 8955189
- PLP1 (proteolipid protein 1): ExTRI, NTNU curated, Pavlidis2021; PMID 11331422, 21973168, 23676464, 24495672
- POU4F3 (POU class 4 homeobox 3): ExTRI; PMID 21858141
- PRDM2 (PR/SET domain 2): DoRothEA-A, ExTRI, HTRI, NTNU curated, TRRUST; PMID 18488713
- PRKN (parkin RBR E3 ubiquitin protein ligase): ExTRI; PMID 24803334
- PTPRA (protein tyrosine phosphatase receptor type A): ExTRI, NTNU curated; PMID 10585862, 10787423
- RB1 (RB transcriptional corepressor 1): ExTRI, NTNU curated; PMID 15966902
- RTCB (RNA 2',3'-cyclic phosphate and 5'-OH ligase): ExTRI, NTNU curated; PMID 21977911
- SAP30 (Sin3A associated protein 30): TRRUST; PMID 12788099
- SLAMF7 (SLAM family member 7): ExTRI, NTNU curated, Pavlidis2021; PMID 23318224
- SLC6A1 (solute carrier family 6 member 1): ExTRI, NTNU curated; PMID 20237276
- SMAD7 (SMAD family member 7): TRRUST; PMID 24369345
- SNAI2 (snail family transcriptional repressor 2): ExTRI, NTNU curated; PMID 15326190
- SNCA (synuclein alpha): ExTRI, NTNU curated; PMID 24026176
- SNRPN (small nuclear ribonucleoprotein polypeptide N): TRRUST; PMID 16116039
- SYT11 (synaptotagmin 11): ExTRI, NTNU curated; PMID 17192956
- TDO2 (tryptophan 2,3-dioxygenase): TRRUST; PMID 10580097
- TF (transferrin): TRRUST; PMID 8548503
- TNFRSF4 (TNF receptor superfamily member 4): ExTRI, NTNU curated; PMID 17641042
- TNFRSF8 (TNF receptor superfamily member 8): ExTRI, NTNU curated; PMID 17973241
- UCHL1 (ubiquitin C-terminal hydrolase L1): ExTRI, NTNU curated; PMID 21210816
- VWF (von Willebrand factor): ExTRI, NTNU curated, TRRUST; PMID 11522021, 23580145
- WDFY4 (WDFY family member 4): TRRUST; PMID 22972472
- ZNF175 (zinc finger protein 175): ExTRI, GEREDB, NTNU curated, TFactS, TRRUST; PMID 19034670
